# DNA polymerase epsilon subunit 4 (gene POLE4, UniProt Q9NR33, HMDBP00956, locus 2p12); also called DNA polymerase II subunit 4, DNA polymerase epsilon subunit p12

Organism: Homo sapiens
Type: enzyme
Location: Nucleus (Potential)
General function: Involved in sequence-specific DNA binding
Specific function: May play a role in allowing polymerase epsilon to carry out its replication and/or repair function.
Domains: CBFD_NFYB_HMF (PF00808)

## Reactions
Deoxynucleoside triphosphate + DNA(n) = Pyrophosphate + DNA(n + 1) (experimental data)
reaction R00375 (experimental data)
reaction R00376 (experimental data)
reaction R00377 (experimental data)
reaction R00378 (experimental data)

## Pathways
Base excision repair (map03410); DNA replication (map03030); Human T-cell leukemia virus 1 infection (map05166); Nucleotide excision repair (map03420); Purine metabolism (map00230); Pyrimidine metabolism (map00240)

## Associated metabolites
Pyrophosphate; dCTP; Thymidine 5'-triphosphate; dGTP; Deoxyadenosine triphosphate; Phosphate; Cladribine (PMID 19576186)

## Gene Ontology
Biological process: histone H3 acetylation
Cellular component: epsilon DNA polymerase complex; Ada2/Gcn5/Ada3 transcription activator complex
Component: intracellular; cell part
Function: binding; nucleic acid binding; dna binding; sequence-specific dna binding
Molecular function: sequence-specific DNA binding; DNA-directed DNA polymerase activity

## References
PMID 15815621, PMID 15489334, PMID 19413330, PMID 17525332, PMID 10801849